Organism: Homo sapiens

Receptors in cell-cell communication lists:
- CD36 (Platelet glycoprotein 4): listed by ConnectomeDB2025, ICELLNET v2; PMID 36178190

Ligand: NRN1
Protein name: Neuritin